# Fagaramide
KEGG compound C10455

Properties
Formula: C14H17NO3
Exact mass: 247.1208
Mol weight: 247.29

Cross-references
CAS: 495-86-3
PubChem: 12638
ChEBI: 4966
KNApSAcK: C00002742
NIKKAJI: J6.086K
